MYL6: pathway-derived functional interactions
Reactome functional interaction network. Organism: Homo sapiens.

- MYL6 acts on [catalysis, same complex, shared input] CALD1, ITGA1, ITGB5, LMOD1, PXN, SORBS1, SORBS3, TLN1, TPM1, TPM2, TPM3, TPM4, VCL.
- MYL6 acts on and is acted on by [catalysis, same complex, shared input] MYH11, MYL12B, MYL9.
- MYL6 acts on and is acted on by [catalysis, shared input] MYL10, MYL11, MYL12A, MYL5, MYL6B, MYL7.
- MYL6 is acted on by [catalysis] CIT, MYLK, PAK2, RAC1, RHOA, RHOB, RHOC, ROCK1, ROCK2.
- MYL6 is functionally linked, without direction, to [catalysis, inhibition] PPP1CB, PPP1R12A, PPP1R12B.
- MYL6 is functionally linked, without direction, to [same complex] MYH10, MYH14, MYH9.
- MYL6 is functionally linked, without direction, to [same reaction] CALM3.
- MYL6 is inhibited by (-) [inhibition] PAK1.